Organism: Escherichia coli O1:K1 / APEC

Member: Chitooligosaccharide deacetylase, gene chbG (Ecok1_16100), UniProt A1ABR4, EC 3.5.1.105
  N,N'-diacetylchitobiose + H2O = N-acetyl-beta-D-glucosaminyl-(1->4)-D-glucosamine + acetate [RHEA:27469]
  diacetylchitobiose-6'-phosphate + H2O = N'-monoacetylchitobiose-6'-phosphate + acetate [RHEA:35083]
  Cofactors: Mg(2+)
  Location: Cytoplasm
  Evidence for the pathway: by sequence model

Pathway: chitin degradation (glycan degradation) in Escherichia coli O1:K1 / APEC.
